Organism: Vibrio vulnificus (strain YJ016)

Member: D-alanine--D-alanine ligase, gene ddl (VVA0785), UniProt Q7ME85, EC 6.3.2.4
  2 D-alanine + ATP = D-alanyl-D-alanine + ADP + phosphate + H(+) [RHEA:11224]
  Cofactors: Mg(2+), Mn(2+)
  Location: Cytoplasm
  Function: Cell wall formation.
  Evidence for the pathway: by sequence model
Member: Probable peptidoglycan glycosyltransferase FtsW, gene ftsW (VV0613), UniProt Q7MNV2, EC 2.4.99.28
  [GlcNAc-(1->4)-Mur2Ac(oyl-L-Ala-gamma-D-Glu-L-Lys-D-Ala-D-Ala)](n)-di-trans,octa-cis-undecaprenyl diphosphate + beta-D-GlcNAc-(1->4)-Mur2Ac(oyl-L-Ala-gamma-D-Glu-L-Lys-D-Ala-D-Ala)-di-trans,octa-cis-undecaprenyl diphosphate = [GlcNAc-(1->4)-Mur2Ac(oyl-L-Ala-gamma-D-Glu-L-Lys-D-Ala-D-Ala)](n+1)-di-trans,octa-cis-undecaprenyl diphosphate + di-trans,octa-cis-undecaprenyl diphosphate + H(+) [RHEA:23708]
  Location: Cell inner membrane; Multi-pass membrane protein
  Function: Peptidoglycan polymerase that is essential for cell division.
  Evidence for the pathway: by sequence model
Member: Phospho-N-acetylmuramoyl-pentapeptide-transferase, gene mraY (VV0611), UniProt Q7MNV4, EC 2.7.8.13
  UDP-N-acetyl-alpha-D-muramoyl-L-alanyl-gamma-D-glutamyl-meso-2,6-diaminopimeloyl-D-alanyl-D-alanine + di-trans,octa-cis-undecaprenyl phosphate = di-trans,octa-cis-undecaprenyl diphospho-N-acetyl-alpha-D-muramoyl-L-alanyl-D-glutamyl-meso-2,6-diaminopimeloyl-D-alanyl-D-alanine + UMP [RHEA:28386]
  Cofactors: Mg(2+)
  Location: Cell inner membrane; Multi-pass membrane protein
  Function: Catalyzes the initial step of the lipid cycle reactions in the biosynthesis of the cell wall peptidoglycan: transfers peptidoglycan precursor phospho-MurNAc-pentapeptide from UDP-MurNAc-pentapeptide onto the lipid carrier undecaprenyl phosphate, yielding undecaprenyl-pyrophosphoryl-MurNAc-pentapeptide, known as lipid I.
  Evidence for the pathway: by sequence model
Member: UDP-N-acetylglucosamine 1-carboxyvinyltransferase, gene murA (VV0461), UniProt Q7MPA3, EC 2.5.1.7
  phosphoenolpyruvate + UDP-N-acetyl-alpha-D-glucosamine = UDP-N-acetyl-3-O-(1-carboxyvinyl)-alpha-D-glucosamine + phosphate [RHEA:18681]
  Location: Cytoplasm
  Evidence for the pathway: by sequence model
Member: UDP-N-acetylenolpyruvoylglucosamine reductase, gene murB (VV3170), UniProt Q7MGQ8, EC 1.3.1.98
  UDP-N-acetyl-alpha-D-muramate + NADP(+) = UDP-N-acetyl-3-O-(1-carboxyvinyl)-alpha-D-glucosamine + NADPH + H(+) [RHEA:12248]
  Cofactors: FAD
  Location: Cytoplasm
  Function: Cell wall formation.
  Evidence for the pathway: by sequence model
Member: UDP-N-acetylmuramate--L-alanine ligase, gene murC (VV0615), UniProt Q7MNV0, EC 6.3.2.8
  UDP-N-acetyl-alpha-D-muramate + L-alanine + ATP = UDP-N-acetyl-alpha-D-muramoyl-L-alanine + ADP + phosphate + H(+) [RHEA:23372]
  Location: Cytoplasm
  Function: Cell wall formation.
  Evidence for the pathway: by sequence model
Member: UDP-N-acetylmuramoylalanine--D-glutamate ligase, gene murD (VV0612), UniProt Q7MNV3, EC 6.3.2.9
  UDP-N-acetyl-alpha-D-muramoyl-L-alanine + D-glutamate + ATP = UDP-N-acetyl-alpha-D-muramoyl-L-alanyl-D-glutamate + ADP + phosphate + H(+) [RHEA:16429]
  Location: Cytoplasm
  Evidence for the pathway: by sequence model
Member: UDP-N-acetylmuramoyl-L-alanyl-D-glutamate--2,6-diaminopimelate ligase, gene murE (VV0609), UniProt Q7MNV6, EC 6.3.2.13
  UDP-N-acetyl-alpha-D-muramoyl-L-alanyl-D-glutamate + meso-2,6-diaminopimelate + ATP = UDP-N-acetyl-alpha-D-muramoyl-L-alanyl-gamma-D-glutamyl-meso-2,6-diaminopimelate + ADP + phosphate + H(+) [RHEA:23676]
  Cofactors: Mg(2+)
  Location: Cytoplasm
  Evidence for the pathway: by sequence model
Member: UDP-N-acetylglucosamine--N-acetylmuramyl-(pentapeptide) pyrophosphoryl-undecaprenol N-acetylglucosamine transferase, gene murG (VV0614), UniProt Q7MNV1, EC 2.4.1.227
  di-trans,octa-cis-undecaprenyl diphospho-N-acetyl-alpha-D-muramoyl-L-alanyl-D-glutamyl-meso-2,6-diaminopimeloyl-D-alanyl-D-alanine + UDP-N-acetyl-alpha-D-glucosamine = di-trans,octa-cis-undecaprenyl diphospho-[N-acetyl-alpha-D-glucosaminyl-(1->4)]-N-acetyl-alpha-D-muramoyl-L-alanyl-D-glutamyl-meso-2,6-diaminopimeloyl-D-alanyl-D-alanine + UDP + H(+) [RHEA:31227]
  Location: Cell inner membrane; Peripheral membrane protein; Cytoplasmic side
  Evidence for the pathway: by sequence model
Member: Glutamate racemase, gene murI (VV0168), UniProt Q7MQ40, EC 5.1.1.3
  L-glutamate = D-glutamate [RHEA:12813]
  Function: Provides the (R)-glutamate required for cell wall biosynthesis.
  Evidence for the pathway: by sequence model

Pathway: peptidoglycan biosynthesis (cell wall biogenesis) in Vibrio vulnificus (strain YJ016).
